Itgax: innate immunity interactions
Curated in InnateDB. Organism: Mus musculus.

Irf4 interacts with Itgax (physical association; Itgax dna). chromatin immunoprecipitation assay, bone marrow, PMID 23284905
Itgax interacts with Runx3 (physical association; Itgax dna). chromatin immunoprecipitation array, dendritic cell, bone marrow, PMID 24204843
Sfpi1 interacts with Itgax (physical association; Itgax dna). chromatin immunoprecipitation assay, bone marrow, PMID 23284905